NCOA3-PGR complex
Homo sapiens, CORUM

Formation of the NCOA3-PGR complex is ligand-dependent.

Synonyms: SRC3-PGR complex
Functions: nucleus; positive regulation of DNA-templated transcription; cellular response to progesterone stimulus
Drugs: Using MMTV-chloramphenicol acetyltransferase (CAT) reporter gene expression experiments in T47D cells, it was shown that progesterone increases the activity of the NCOA3-PGR complex (PMID: 12748280).
Cell line: T47D cells
Purification: chromatin immunoprecipitation assay
Reference: PMID 12748280

Subunits (2):
- NCOA3 (nuclear receptor coactivator 3): Nuclear receptor coactivator 3
- PGR (progesterone receptor): Progesterone receptor
